Reaction: sphing-4-enine [side 1] = sphing-4-enine [side 2]
Mass and charge balanced. Transport between compartments.
Compounds:
- sphing-4-enine (MNXM1364420; chebi:26743), C18H37NO2, charge 0, SMILES CCCCCCCCCCCCCC=C[C@@H](O)[C@@H](N)CO

The same reaction in each source database:
- BiGG: Sphingosine cytosol [model boundary] = Sphingosine cytosol [extracellular]
- BiGG: Sphingosine cytosol [extracellular] = Sphingosine cytosol [cytosol]
- BiGG: Sphingosine cytosol [Golgi] = Sphingosine cytosol [cytosol]
- BiGG: Sphingosine cytosol [lysosome] = Sphingosine cytosol [cytosol]
- BiGG: Sphingosine cytosol [nucleus] = Sphingosine cytosol [cytosol]
- BiGG: Sphingosine cytosol [endoplasmic reticulum] = Sphingosine cytosol [cytosol]

Names: Exchange of Sphingosine; Passive Diffusion into Extracellular Space; Sphingosine Intracellular Transport; Sphingosine intracellular transport

Source identifiers: BiGG EX_sphings_e, BiGG SPHGNSte, BiGG SPHINGStg, BiGG SPHINGStl, BiGG SPHINGStn, BiGG SPHINGStr
MetaNetX MNXR195575
